MNXR161301: Phospholipid: diacylglycerol acyltransferase (16:1(9Z)/20:5(5Z,8Z,11Z,14Z,17Z)/16:1(9Z))

Reaction: 1,2-Diacyl-sn-glycerol(16:1(9Z)/20:5(5Z,8Z,11Z,14Z,17Z)) (MNXM1091529) + Phosphatidylethanolamine (dihexadec-9enoyl, n-C16:1) (MNXM739592) = Triacylglycerol (16:1(9Z)/20:5(5Z,8Z,11Z,14Z,17Z)/16:1(9Z)) (MNXM1094203) + a 1-acyl-sn-glycero-3-phosphoethanolamine (n-C16:1) (MNXM6601)
Not balanced or not checked.

The same reaction in each source database:
- BiGG PLDAGAT_HDE_EPA_HDE_PE_11_c (Phospholipid: diacylglycerol acyltransferase (16:1(9Z)/20:5(5Z,8Z,11Z,14Z,17Z)/16:1(9Z))): 1-Acyl-sn-glycero-3-phosphoethanolamine (n-C16:1) + Triacylglycerol (16:1(9Z)/20:5(5Z,8Z,11Z,14Z,17Z)/16:1(9Z)) = Phosphatidylethanolamine (dihexadec-9enoyl, n-C16:1) + 1,2-Diacyl-sn-glycerol(16:1(9Z)/20:5(5Z,8Z,11Z,14Z,17Z))
